DDX5: innate immunity interactions
Curated in InnateDB. Organism: Homo sapiens.

- CTNNB1 physically interacts with DDX5 (physical interaction). coimmunoprecipitation, epithelial cell, colorectal adenocarcinoma cell line, PMID 16230076
- Complex of 7 interactors (physical association). confocal microscopy, epithelial cell, carcinoma cell line, PMID 24120475; coimmunoprecipitation, epithelial cell, carcinoma cell, PMID 24120475
- DDX5 interacts with DDX3X (physical association). two hybrid, PMID 22034099; anti bait coimmunoprecipitation, epithelial cell, cervical cancer cell line, PMID 22034099
- DDX5 physically interacts with DDX3X (physical interaction). anti bait coimmunoprecipitation, PMID 22034099
- EED interacts with DDX5 (physical association). anti bait coimmunoprecipitation, epithelial cell, prostate gland, PMID 24457600; affinity chromatography technology, PMID 24457600
- EZH2 interacts with DDX5 (physical association). anti bait coimmunoprecipitation, epithelial cell, prostate gland, PMID 24457600; affinity chromatography technology, PMID 24457600
- RNF2 interacts with DDX5 (physical association). anti bait coimmunoprecipitation, epithelial cell, prostate gland, PMID 24457600; affinity chromatography technology, PMID 24457600
- SUZ12 interacts with DDX5 (physical association). anti bait coimmunoprecipitation, epithelial cell, prostate gland, PMID 24457600; affinity chromatography technology, PMID 24457600
- TNFRSF10B interacts with DDX5 (physical association). coimmunoprecipitation, pancreatic ductal cell, pancreatic adenocarcinoma cell line, PMID 24120475